SynGO synapse annotation of Capn2
Organism: Mus musculus
Type: Gene Ontology causal activity model
Rationale: "In PI(3)P-depleted neurons, p35-Cdk5 appeared to be proteolytically converted to the hyperactive p25-Cdk5 isoform, a reaction known to be catalyzed by the calcium-dependent protease Calpain (Shah & Lahiri, 2014). Consistent with this, we observed that specific pharmacological inhibition of Calpain by ALLN (Baudry & Bi, 2016) prevented p35-to-p25 conversion in CGNs (Fig 5E) and in hippocampal neurons (Fig EV3C). Importantly, ALLN completely occluded the inhibitory effect of PI(3)P depletion on SV endocytosis (Fig 5F). Occlusion of VPS34IN1-mediated inhibition of SV endocytosis was also observed, if Calpain activity was blocked by Calpeptin (Fig EV3B) or depletion of Calpain 2, but not Calpain 1 by shRNA-mediated knockdown (Figs 5G and H, and EV3D and E).". Experimental description: M&M: "Mice used for all experiments (C57BL/6 strain) had a normal health and immune status and were regularly checked for standard pathogens."
Gene products: Capn2

Annotated activities:
1. activity of Capn2 [RNAi, cell-based assay, green fluorescent protein reporter gene assay, pharmacological assay: PMID 35318705]
   part of: synaptic vesicle endocytosis (occurs in hippocampal formation) [PMID 35318705]